One subsystem of Published model iMO1056, a genome-scale metabolic model of Pseudomonas aeruginosa PAO1: 1 reaction and 1 gene.
The model file names no subsystems; reactions are grouped by the subsystem or pathway that their identifiers have in BiGG, VMH, KEGG or MetaCyc, so a group may be only a fragment of its pathway.

1. ornithine transacetylase, EC 2.3.1.35
   N2-Acetyl-L-ornithine + L-Glutamate <-> N-Acetyl-L-glutamate + L-Ornithine  (cytosol)
   Genes: argJ [PA4402]

Subsystem: Amino Acid Metabolism